Pathway: thiamine diphosphate biosynthesis
Organism: Streptococcus pyogenes serotype M6 (strain ATCC BAA-946 / MGAS10394)

Class: Cofactor biosynthesis

Member: Probable tRNA sulfurtransferase, gene thiI (M6_Spy0648), UniProt Q5XCT0, EC 2.8.1.4
  [ThiI sulfur-carrier protein]-S-sulfanyl-L-cysteine + a uridine in tRNA + 2 reduced [2Fe-2S]-[ferredoxin] + ATP + H(+) = [ThiI sulfur-carrier protein]-L-cysteine + a 4-thiouridine in tRNA + 2 oxidized [2Fe-2S]-[ferredoxin] + AMP + diphosphate [RHEA:24176]
  [ThiS sulfur-carrier protein]-C-terminal Gly-Gly-AMP + S-sulfanyl-L-cysteinyl-[cysteine desulfurase] + AH2 = [ThiS sulfur-carrier protein]-C-terminal-Gly-aminoethanethioate + L-cysteinyl-[cysteine desulfurase] + A + AMP + 2 H(+) [RHEA:43340]
  Location: Cytoplasm
  Evidence for the pathway: by sequence model
